HTN3: innate immunity interactions
Curated in InnateDB. Organism: Homo sapiens.

- HTN3 interacts with EGR1 (physical association; HTN3 dna). chromatin immunoprecipitation assay, prostate cancer cell line, PMID 19032775